A drug

## Properties
- Source: Lonicera japonica
- Component: Loganin, Lonicerin, Luteolin, Caffeate, Tannin

## Efficacy
- Antidote, Anti-inflammatory

Name of this drug: Lonicera leaf and stem (JP19)
KEGG drug D06773

## Classification
- Therapeutic category of drugs in Japan > 5  Crude drugs and Chinese medicine formulations > 51  Crude drugs > 510  Crude drugs > 5100  Crude drugs
- Risk category of Japanese OTC drugs > Third-class OTC drugs > Crude drugs > Lonicera leaf and stem
- Traditional Chinese Medicine in Japan > Crude drugs > Drugs for clearing heat > Drugs for clearing heat
- Crude drugs > Dicot plants: asterids > Caprifoliaceae (honeysuckle family)
- Drugs listed in the Japanese Pharmacopoeia > Crude drugs

## Comment
- Caprifoliaceae (honeysuckle family) Lonicera leaf and stem
- Major component: Lonicerin
- Therapeutic category: 5100
- Product: D06773<JP>

## Cross-references
- PubChem: 47208424
